Reaction: dTDP-D-oliose:premithramycin-A1 D-oliosyltransferase
KEGG reaction R06717

## Equation
Premithramycin A1 + dTDP-D-oliose <=> Premithramycin A2' + dTDP

## Compounds
- dTDP (C00363, C10H16N2O11P2)
- Premithramycin A1 (C12384, C27H28O12)
- Premithramycin A2' (C12385, C33H38O15)
- dTDP-D-oliose (C12446, C16H26N2O14P2)

## Substrate-product pairs
- dTDP / dTDP-D-oliose (RC00005)
- Premithramycin A1 / Premithramycin A2' (RC00049)

## Pathways
- Biosynthesis of type II polyketide products (map01057)
- Metabolic pathways (map01100)
- Biosynthesis of secondary metabolites (map01110)

## Modules
- Mithramycin biosynthesis, 4-demethylpremithramycinone => mithramycin (M00782)

## Enzymes
- (EC 2.4.1.-)

## Orthologs
- glycosyltransferase (mtmGIII, K15961)

## Comment
- glycosyltransferase, mtmGIII
